# L-Erythrulose
KEGG compound C02045
Also called: L-glycero-Tetrulose

## Properties
- Formula: C4H8O4
- Exact mass: 120.0423
- Mol weight: 120.10

## Reactions
- ATP + L-Erythrulose <=> ADP + Erythrulose 1-phosphate (R11460, EC 2.7.1.209)
- 3-Oxoisoapionate <=> L-Erythrulose + CO2 (R12609, EC 4.1.1.120)

## Classification
- Compounds with biological roles > Carbohydrates > Monosaccharides > Ketoses

## Comment
- D-Erythrulose

## Cross-references
- CAS: 533-50-6
- PubChem: 5134
- ChEBI: 23958 27913
- PDB-CCD: LER[PDBj]
- NIKKAJI: J15.073H
